Gm44501 (MGI:MGI:5529083)
GO-CAM causal activity model. Organism: Mus musculus.

Annotated activities:
- Gm44501 has pheromone activity; occurs in vomeronasal sensory neuron [direct assay: PMID 17935991]
- Gm44501 has pheromone activity [sequence alignment: PMID 17935991]
Other statements:
- Gm44501 (located in extracellular region) [direct assay: PMID 17935991]